Organism: Verminephrobacter eiseniae (strain EF01-2)

Sub-pathway: pyruvate from D-glyceraldehyde 3-phosphate
Step 3 of 5: 2,3-bisphosphoglycerate-dependent phosphoglycerate mutase, gene gpmA (Veis_0036), UniProt A1WDX2, EC 5.4.2.11
  (2R)-2-phosphoglycerate = (2R)-3-phosphoglycerate [RHEA:15901]
  Function: Catalyzes the interconversion of 2-phosphoglycerate and 3-phosphoglycerate.
  Evidence for the pathway: by sequence model
Step 4 of 5: Enolase, gene eno (Veis_2650), UniProt A1WL86, EC 4.2.1.11
  (2R)-2-phosphoglycerate = phosphoenolpyruvate + H2O [RHEA:10164]
  Cofactors: Mg(2+)
  Location: Cytoplasm. Secreted. Cell surface
  Function: Catalyzes the reversible conversion of 2-phosphoglycerate (2-PG) into phosphoenolpyruvate (PEP). It is essential for the degradation of carbohydrates via glycolysis.
  Evidence for the pathway: by sequence model

Pathway: glycolysis (carbohydrate degradation) in Verminephrobacter eiseniae (strain EF01-2).
